Ortholog: glycoprotein XG
KEGG ortholog K28730
Symbol: XG

Functional classification
* KEGG Orthology (KO) > Not Included in Pathway or Brite > Unclassified: signaling and cellular processes > Signaling proteins

Genes in model organisms
* Homo sapiens (human): XG

References
* Ellis NA et al. PBDX is the XG blood group gene. Nat Genet 8:285-90 (1994) PMID:7533029
